Coenzyme A biosynthesis in Ehrlichia chaffeensis (strain ATCC CRL-10679 / Arkansas)

Class: Cofactor biosynthesis

Sub-pathway: CoA from (R)-pantothenate
Step 1 of 5: Type III pantothenate kinase, gene coaX (ECH_0941), UniProt Q2GFQ3, EC 2.7.1.33
  (R)-pantothenate + ATP = (R)-4'-phosphopantothenate + ADP + H(+) [RHEA:16373]
  Cofactors: NH4(+), K(+)
  Location: Cytoplasm
  Evidence for the pathway: by sequence model
Step 5 of 5: Dephospho-CoA kinase, gene coaE (ECH_0801), UniProt Q2GG34, EC 2.7.1.24
  3'-dephospho-CoA + ATP = ADP + CoA + H(+) [RHEA:18245]
  Location: Cytoplasm
  Evidence for the pathway: by sequence model
